The ExeAB (ExeAB) Secretin Assembly/Export Complex Family (TC 9.B.42)

Transporter Classification Database family. Class 9: Incompletely Characterized Transport Systems; subclass 9.B: Putative transport proteins. 3 transport systems.

9.B.42.1.1  The putative secretin assembly/export complex, ExeAB. However, ExeA binds to peptidoglycan and forms a multimer for assembly of the type II secretion apparatus in Aeromonas hydrophila (Li & Howard et al., 2010).
Example: Bacteria Proteobacteria ExeAB of Aeromonas hydrophila
Substrates: protein polypeptide chain
Proteins: exeA (P45754) - General secretion pathway protein A - Aeromonas hydrophila - 2 TMS - Cytoplasm / Peripheral membrane protein; exeB (P45755) - General secretion pathway protein B - Aeromonas hydrophila - 1 TMS
PMIDs: 7961440
Pfam: PF00004, PF01471

9.B.42.1.2  Uncharacterized protein of 534 aas and 1 centrally located TMSs.
Example: Bacteria Proteobacteria UP of Marinomonas sp. MED121
Protein: A3YI93 - Uncharacterized protein - Marinomonas sp. MED121 - 2 TMS

9.B.42.1.3  Putative general secretory pathway protein, GspA, of 489 aas
Example: Bacteria Proteobacteria GspA of E. coli
Substrates: protein polypeptide chain
Protein: gspA (P45756) - Putative general secretion pathway protein A - Escherichia coli (strain K12) - 1 TMS - Cell membrane / Single-pass membrane protein